pyromellitic dianhydride
Homo sapiens, Comparative Toxicogenomics Database, MeSH C012019

Pyromellitic dianhydride results in increased expression of protein:
- CD86, ICAM1 (PMID 29540657)

Effects on cell and tissue processes:
- pyromellitic dianhydride results in increased monocyte activation involved in immune response, in THP-1 Cells (PMID 29540657)
- pyromellitic dianhydride results in increased positive regulation of cell death, in THP-1 Cells (PMID 29540657)
